Pathway figure: Mitochondrial function in ageing: coordination with signalling and transcriptional pathways
Paper: Mitochondrial function in ageing: coordination with signalling and transcriptional pathways. Fei Yin, et al. J Physiol. 2016 Apr 15;594(8):2025-2042. PMC4933098, Figure 1

Caption: Pyruvate, generated from glucose by glycolysis in cytosol, undergoes oxidative decarboxylation by pyruvate dehydrogenase (PDH) to yield acetyl‐CoA. Ketone body metabolism is regulated by succinyl‐CoA transferase (SCOT) to yield acetyl‐CoA. Acetyl‐CoA generated by these pathways enters the TCA cycle to produce primarily NADH, which provides electrons to the electron transport chain to build up the proton motive force for ATP synthesis by complex V. Binding of insulin and IGF1 to their receptors activates the insulin receptor substrate (IRS) and the downstream phosphatidylinositide 3‐kinase (PI3K)/protein kinase B (Akt) pathway, which (1) facilitate the translocation of glucose transporters (GLUT3/4 in brain) to plasma membrane, (2) promote glycolytic reactions, and (3) enhance mitochondrial function through the translocation of Akt to mitochondria and the inhibition of glycogen synthase kinase‐3β (GSK3β, an inhibitor of PDH). O2.− generated by the electron transport chain at complex I and III is reduced to H2O2, which is released to the cytosol where it modulates the redox‐sensitive insulin/IGF1 signalling (IIS) and c‐Jun N‐terminal kinase (JNK) signalling. JNK can negatively regulate IIS by phosphorylating IRS at Ser307/312.
